BioModels MODEL9087474843: Hayer2005_AMPAR_CaMKII_weak_coupling (part 4 of 7)

Publication: PMID 16110334

141. PP2B_slash_CaM_Ca_n_minus_CaNAB_slash_PP2B_sbo_7_sbc__2: PP2B_slash_CaM_Ca_n_minus_CaNAB_slash_PP2B_sbo_7_sbc__slash_PP2B_sbo_7_sbc__cplx [geometry] => AMPAR_memb_slash_A831_star__B [geometry_sbo_1_sbc_] + PP2B_slash_CaM_Ca_n_minus_CaNAB [geometry]
   rate = k3 * PP2B_slash_CaM_Ca_n_minus_CaNAB_slash_PP2B_sbo_7_sbc__slash_PP2B_sbo_7_sbc__cplx
   with k3 = 1.8e-16 litre second^-1
142. PP2B_slash_CaM_Ca_n_minus_CaNAB_slash_PP2B_sbo_8_sbc__1: AMPAR_memb_slash_A845_star__B831_star_845_star_ [geometry_sbo_1_sbc_] + PP2B_slash_CaM_Ca_n_minus_CaNAB [geometry] <=> PP2B_slash_CaM_Ca_n_minus_CaNAB_slash_PP2B_sbo_8_sbc__slash_PP2B_sbo_8_sbc__cplx [geometry]
   rate = k1 * AMPAR_memb_slash_A845_star__B831_star_845_star_ * PP2B_slash_CaM_Ca_n_minus_CaNAB - k2 * PP2B_slash_CaM_Ca_n_minus_CaNAB_slash_PP2B_sbo_8_sbc__slash_PP2B_sbo_8_sbc__cplx
   with k1 = 2.01182e-17 litre^2 10^-6 mole^-1 second^-1, k2 = 7.2e-16 litre second^-1
143. PP2B_slash_CaM_Ca_n_minus_CaNAB_slash_PP2B_sbo_8_sbc__2: PP2B_slash_CaM_Ca_n_minus_CaNAB_slash_PP2B_sbo_8_sbc__slash_PP2B_sbo_8_sbc__cplx [geometry] => AMPAR_memb_slash_A_B831_star_845_star_ [geometry_sbo_1_sbc_] + PP2B_slash_CaM_Ca_n_minus_CaNAB [geometry]
   rate = k3 * PP2B_slash_CaM_Ca_n_minus_CaNAB_slash_PP2B_sbo_8_sbc__slash_PP2B_sbo_8_sbc__cplx
   with k3 = 1.8e-16 litre second^-1
144. PP2B_slash_CaM_Ca_n_minus_CaNAB_slash_PP2B_sbo_9_sbc__1: AMPAR_memb_slash_A845_star__B831_star_845_star_ [geometry_sbo_1_sbc_] + PP2B_slash_CaM_Ca_n_minus_CaNAB [geometry] <=> PP2B_slash_CaM_Ca_n_minus_CaNAB_slash_PP2B_sbo_9_sbc__slash_PP2B_sbo_9_sbc__cplx [geometry]
   rate = k1 * AMPAR_memb_slash_A845_star__B831_star_845_star_ * PP2B_slash_CaM_Ca_n_minus_CaNAB - k2 * PP2B_slash_CaM_Ca_n_minus_CaNAB_slash_PP2B_sbo_9_sbc__slash_PP2B_sbo_9_sbc__cplx
   with k1 = 2.01182e-17 litre^2 10^-6 mole^-1 second^-1, k2 = 7.2e-16 litre second^-1
145. PP2B_slash_CaM_Ca_n_minus_CaNAB_slash_PP2B_sbo_9_sbc__2: PP2B_slash_CaM_Ca_n_minus_CaNAB_slash_PP2B_sbo_9_sbc__slash_PP2B_sbo_9_sbc__cplx [geometry] => AMPAR_memb_slash_A845_star__B831_star_ [geometry_sbo_1_sbc_] + PP2B_slash_CaM_Ca_n_minus_CaNAB [geometry]
   rate = k3 * PP2B_slash_CaM_Ca_n_minus_CaNAB_slash_PP2B_sbo_9_sbc__slash_PP2B_sbo_9_sbc__cplx
   with k3 = 1.8e-16 litre second^-1
146. PP2B_slash_CaM_Ca_n_minus_CaNAB_slash_PP2B_sbo_10_sbc__1: AMPAR_memb_slash_A_B831_star_845_star_ [geometry_sbo_1_sbc_] + PP2B_slash_CaM_Ca_n_minus_CaNAB [geometry] <=> PP2B_slash_CaM_Ca_n_minus_CaNAB_slash_PP2B_sbo_10_sbc__slash_PP2B_sbo_10_sbc__cplx [geometry]
   rate = k1 * AMPAR_memb_slash_A_B831_star_845_star_ * PP2B_slash_CaM_Ca_n_minus_CaNAB - k2 * PP2B_slash_CaM_Ca_n_minus_CaNAB_slash_PP2B_sbo_10_sbc__slash_PP2B_sbo_10_sbc__cplx
   with k1 = 2.01182e-17 litre^2 10^-6 mole^-1 second^-1, k2 = 7.2e-16 litre second^-1
147. PP2B_slash_CaM_Ca_n_minus_CaNAB_slash_PP2B_sbo_10_sbc__2: PP2B_slash_CaM_Ca_n_minus_CaNAB_slash_PP2B_sbo_10_sbc__slash_PP2B_sbo_10_sbc__cplx [geometry] => AMPAR_memb_slash_A_B831_star_ [geometry_sbo_1_sbc_] + PP2B_slash_CaM_Ca_n_minus_CaNAB [geometry]
   rate = k3 * PP2B_slash_CaM_Ca_n_minus_CaNAB_slash_PP2B_sbo_10_sbc__slash_PP2B_sbo_10_sbc__cplx
   with k3 = 1.8e-16 litre second^-1
148. PP2B_slash_CaM_Ca_n_minus_CaNAB_slash_PP2B_sbo_11_sbc__1: AMPAR_memb_slash_A845_star__B831_star_ [geometry_sbo_1_sbc_] + PP2B_slash_CaM_Ca_n_minus_CaNAB [geometry] <=> PP2B_slash_CaM_Ca_n_minus_CaNAB_slash_PP2B_sbo_11_sbc__slash_PP2B_sbo_11_sbc__cplx [geometry]
   rate = k1 * AMPAR_memb_slash_A845_star__B831_star_ * PP2B_slash_CaM_Ca_n_minus_CaNAB - k2 * PP2B_slash_CaM_Ca_n_minus_CaNAB_slash_PP2B_sbo_11_sbc__slash_PP2B_sbo_11_sbc__cplx
   with k1 = 2.01182e-17 litre^2 10^-6 mole^-1 second^-1, k2 = 7.2e-16 litre second^-1
149. PP2B_slash_CaM_Ca_n_minus_CaNAB_slash_PP2B_sbo_11_sbc__2: PP2B_slash_CaM_Ca_n_minus_CaNAB_slash_PP2B_sbo_11_sbc__slash_PP2B_sbo_11_sbc__cplx [geometry] => AMPAR_memb_slash_A_B831_star_ [geometry_sbo_1_sbc_] + PP2B_slash_CaM_Ca_n_minus_CaNAB [geometry]
   rate = k3 * PP2B_slash_CaM_Ca_n_minus_CaNAB_slash_PP2B_sbo_11_sbc__slash_PP2B_sbo_11_sbc__cplx
   with k3 = 1.8e-16 litre second^-1
150. PP2B_slash_CaM_Ca_n_minus_CaNAB_slash_PP2B_sbo_12_sbc__1: AMPAR_memb_slash_A835_star_845_star__B835_star_845_star_ [geometry_sbo_1_sbc_] + PP2B_slash_CaM_Ca_n_minus_CaNAB [geometry] <=> PP2B_slash_CaM_Ca_n_minus_CaNAB_slash_PP2B_sbo_12_sbc__slash_PP2B_sbo_12_sbc__cplx [geometry]
   rate = k1 * AMPAR_memb_slash_A835_star_845_star__B835_star_845_star_ * PP2B_slash_CaM_Ca_n_minus_CaNAB - k2 * PP2B_slash_CaM_Ca_n_minus_CaNAB_slash_PP2B_sbo_12_sbc__slash_PP2B_sbo_12_sbc__cplx
   with k1 = 2.01182e-17 litre^2 10^-6 mole^-1 second^-1, k2 = 7.2e-16 litre second^-1
151. PP2B_slash_CaM_Ca_n_minus_CaNAB_slash_PP2B_sbo_12_sbc__2: PP2B_slash_CaM_Ca_n_minus_CaNAB_slash_PP2B_sbo_12_sbc__slash_PP2B_sbo_12_sbc__cplx [geometry] => AMPAR_memb_slash_A831_star__B831_star_845_star_ [geometry_sbo_1_sbc_] + PP2B_slash_CaM_Ca_n_minus_CaNAB [geometry]
   rate = k3 * PP2B_slash_CaM_Ca_n_minus_CaNAB_slash_PP2B_sbo_12_sbc__slash_PP2B_sbo_12_sbc__cplx
   with k3 = 1.8e-16 litre second^-1
152. PP2B_slash_CaM_Ca_n_minus_CaNAB_slash_PP2B_sbo_13_sbc__1: AMPAR_memb_slash_A835_star_845_star__B835_star_845_star_ [geometry_sbo_1_sbc_] + PP2B_slash_CaM_Ca_n_minus_CaNAB [geometry] <=> PP2B_slash_CaM_Ca_n_minus_CaNAB_slash_PP2B_sbo_13_sbc__slash_PP2B_sbo_13_sbc__cplx [geometry]
   rate = k1 * AMPAR_memb_slash_A835_star_845_star__B835_star_845_star_ * PP2B_slash_CaM_Ca_n_minus_CaNAB - k2 * PP2B_slash_CaM_Ca_n_minus_CaNAB_slash_PP2B_sbo_13_sbc__slash_PP2B_sbo_13_sbc__cplx
   with k1 = 2.01182e-17 litre^2 10^-6 mole^-1 second^-1, k2 = 7.2e-16 litre second^-1
153. PP2B_slash_CaM_Ca_n_minus_CaNAB_slash_PP2B_sbo_13_sbc__2: PP2B_slash_CaM_Ca_n_minus_CaNAB_slash_PP2B_sbo_13_sbc__slash_PP2B_sbo_13_sbc__cplx [geometry] => AMPAR_memb_slash_A831_star_845_star__B831_star_ [geometry_sbo_1_sbc_] + PP2B_slash_CaM_Ca_n_minus_CaNAB [geometry]
   rate = k3 * PP2B_slash_CaM_Ca_n_minus_CaNAB_slash_PP2B_sbo_13_sbc__slash_PP2B_sbo_13_sbc__cplx
   with k3 = 1.8e-16 litre second^-1
154. PP2B_slash_CaM_Ca_n_minus_CaNAB_slash_PP2B_sbo_14_sbc__1: AMPAR_memb_slash_A831_star_845_star__B831_star_ [geometry_sbo_1_sbc_] + PP2B_slash_CaM_Ca_n_minus_CaNAB [geometry] <=> PP2B_slash_CaM_Ca_n_minus_CaNAB_slash_PP2B_sbo_14_sbc__slash_PP2B_sbo_14_sbc__cplx [geometry]
   rate = k1 * AMPAR_memb_slash_A831_star_845_star__B831_star_ * PP2B_slash_CaM_Ca_n_minus_CaNAB - k2 * PP2B_slash_CaM_Ca_n_minus_CaNAB_slash_PP2B_sbo_14_sbc__slash_PP2B_sbo_14_sbc__cplx
   with k1 = 2.01182e-17 litre^2 10^-6 mole^-1 second^-1, k2 = 7.2e-16 litre second^-1
155. PP2B_slash_CaM_Ca_n_minus_CaNAB_slash_PP2B_sbo_14_sbc__2: PP2B_slash_CaM_Ca_n_minus_CaNAB_slash_PP2B_sbo_14_sbc__slash_PP2B_sbo_14_sbc__cplx [geometry] => AMPAR_memb_slash_A831_star__B831_star_ [geometry_sbo_1_sbc_] + PP2B_slash_CaM_Ca_n_minus_CaNAB [geometry]
   rate = k3 * PP2B_slash_CaM_Ca_n_minus_CaNAB_slash_PP2B_sbo_14_sbc__slash_PP2B_sbo_14_sbc__cplx
   with k3 = 1.8e-16 litre second^-1
156. PP2B_slash_CaM_Ca_n_minus_CaNAB_slash_PP2B_sbo_15_sbc__1: AMPAR_memb_slash_A831_star__B831_star_845_star_ [geometry_sbo_1_sbc_] + PP2B_slash_CaM_Ca_n_minus_CaNAB [geometry] <=> PP2B_slash_CaM_Ca_n_minus_CaNAB_slash_PP2B_sbo_15_sbc__slash_PP2B_sbo_15_sbc__cplx [geometry]
   rate = k1 * AMPAR_memb_slash_A831_star__B831_star_845_star_ * PP2B_slash_CaM_Ca_n_minus_CaNAB - k2 * PP2B_slash_CaM_Ca_n_minus_CaNAB_slash_PP2B_sbo_15_sbc__slash_PP2B_sbo_15_sbc__cplx
   with k1 = 2.01182e-17 litre^2 10^-6 mole^-1 second^-1, k2 = 7.2e-16 litre second^-1
157. PP2B_slash_CaM_Ca_n_minus_CaNAB_slash_PP2B_sbo_15_sbc__2: PP2B_slash_CaM_Ca_n_minus_CaNAB_slash_PP2B_sbo_15_sbc__slash_PP2B_sbo_15_sbc__cplx [geometry] => AMPAR_memb_slash_A831_star__B831_star_ [geometry_sbo_1_sbc_] + PP2B_slash_CaM_Ca_n_minus_CaNAB [geometry]
   rate = k3 * PP2B_slash_CaM_Ca_n_minus_CaNAB_slash_PP2B_sbo_15_sbc__slash_PP2B_sbo_15_sbc__cplx
   with k3 = 1.8e-16 litre second^-1
158. PP2B_slash_CaM_Ca_n_minus_CaNAB_slash_dephosph_neurogranin_PSD_1: CaM_slash_neurogranin_star__PSD [geometry_sbo_1_sbc_] + PP2B_slash_CaM_Ca_n_minus_CaNAB [geometry] <=> PP2B_slash_CaM_Ca_n_minus_CaNAB_slash_dephosph_neurogranin_PSD_slash_dephosph_neurogranin_PSD_cplx [geometry]
   rate = k1 * CaM_slash_neurogranin_star__PSD * PP2B_slash_CaM_Ca_n_minus_CaNAB - k2 * PP2B_slash_CaM_Ca_n_minus_CaNAB_slash_dephosph_neurogranin_PSD_slash_dephosph_neurogranin_PSD_cplx
   with k1 = 3.33601e-18 litre^2 10^-6 mole^-1 second^-1, k2 = 2.403e-16 litre second^-1
   From Seki et al ABB 316(2):673-679
159. PP2B_slash_CaM_Ca_n_minus_CaNAB_slash_dephosph_neurogranin_PSD_2: PP2B_slash_CaM_Ca_n_minus_CaNAB_slash_dephosph_neurogranin_PSD_slash_dephosph_neurogranin_PSD_cplx [geometry] => CaM_slash_neurogranin_PSD [geometry_sbo_1_sbc_] + PP2B_slash_CaM_Ca_n_minus_CaNAB [geometry]
   rate = k3 * PP2B_slash_CaM_Ca_n_minus_CaNAB_slash_dephosph_neurogranin_PSD_slash_dephosph_neurogranin_PSD_cplx
   with k3 = 6.03e-17 litre second^-1
160. PP2B_slash_CaNAB_minus_Ca4_slash_dephosph_inhib1_noCaM_1: PP1_slash_I1_star_ [geometry] + PP2B_slash_CaNAB_minus_Ca4 [geometry] <=> PP2B_slash_CaNAB_minus_Ca4_slash_dephosph_inhib1_noCaM_slash_dephosph_inhib1_noCaM_cplx [geometry]
   rate = k1 * PP1_slash_I1_star_ * PP2B_slash_CaNAB_minus_Ca4 - k2 * PP2B_slash_CaNAB_minus_Ca4_slash_dephosph_inhib1_noCaM_slash_dephosph_inhib1_noCaM_cplx
   with k1 = 3.07798e-18 litre^2 10^-6 mole^-1 second^-1, k2 = 1.224e-17 litre second^-1
   The rates here are so slow I do not know if we should even bother with this enz reacn. These numbers are from Liu and Storm. Other refs suggest that the Km stays the same but the Vmax goes to 10% of the CaM stim levels. Prev: k1=2.2e-9, k2 = 0.0052, k3 = 0.0013 New : k1=5.7e-8, k2=.136, k3=.034
161. PP2B_slash_CaNAB_minus_Ca4_slash_dephosph_inhib1_noCaM_2: PP2B_slash_CaNAB_minus_Ca4_slash_dephosph_inhib1_noCaM_slash_dephosph_inhib1_noCaM_cplx [geometry] => PP1_slash_I1 [geometry] + PP2B_slash_CaNAB_minus_Ca4 [geometry]
   rate = k3 * PP2B_slash_CaNAB_minus_Ca4_slash_dephosph_inhib1_noCaM_slash_dephosph_inhib1_noCaM_cplx
   with k3 = 3.06e-18 litre second^-1
162. PP2B_slash_CaNAB_minus_Ca4_slash_dephosph_inhib1_noCaM_PSD_1: PP1_PSD_slash_I1_star_ [geometry_sbo_1_sbc_] + PP2B_slash_CaNAB_minus_Ca4 [geometry] <=> PP2B_slash_CaNAB_minus_Ca4_slash_dephosph_inhib1_noCaM_PSD_slash_dephosph_inhib1_noCaM_PSD_cplx [geometry]
   rate = k1 * PP1_PSD_slash_I1_star_ * PP2B_slash_CaNAB_minus_Ca4 - k2 * PP2B_slash_CaNAB_minus_Ca4_slash_dephosph_inhib1_noCaM_PSD_slash_dephosph_inhib1_noCaM_PSD_cplx
   with k1 = 3.42004e-19 litre^2 10^-6 mole^-1 second^-1, k2 = 1.224e-17 litre second^-1
   The rates here are so slow I do not know if we should even bother with this enz reacn. These numbers are from Liu and Storm. Other refs suggest that the Km stays the same but the Vmax goes to 10% of the CaM stim levels. Prev: k1=2.2e-9, k2 = 0.0052, k3 = 0.0013 New : k1=5.7e-8, k2=.136, k3=.034
163. PP2B_slash_CaNAB_minus_Ca4_slash_dephosph_inhib1_noCaM_PSD_2: PP2B_slash_CaNAB_minus_Ca4_slash_dephosph_inhib1_noCaM_PSD_slash_dephosph_inhib1_noCaM_PSD_cplx [geometry] => PP1_PSD_slash_I1 [geometry_sbo_1_sbc_] + PP2B_slash_CaNAB_minus_Ca4 [geometry]
   rate = k3 * PP2B_slash_CaNAB_minus_Ca4_slash_dephosph_inhib1_noCaM_PSD_slash_dephosph_inhib1_noCaM_PSD_cplx
   with k3 = 3.06e-18 litre second^-1
164. PKA_slash_PKA_minus_active_slash_phosph_minus_PDE_1: AC_slash_cAMP_minus_PDE [geometry] + PKA_slash_PKA_minus_active [geometry] <=> PKA_slash_PKA_minus_active_slash_phosph_minus_PDE_slash_phosph_minus_PDE_cplx [geometry]
   rate = k1 * AC_slash_cAMP_minus_PDE * PKA_slash_PKA_minus_active - k2 * PKA_slash_PKA_minus_active_slash_phosph_minus_PDE_slash_phosph_minus_PDE_cplx
   with k1 = 5.39995e-16 litre^2 10^-6 mole^-1 second^-1, k2 = 3.24e-15 litre second^-1
   Same rates as PKA-phosph-I1
165. PKA_slash_PKA_minus_active_slash_phosph_minus_PDE_2: PKA_slash_PKA_minus_active_slash_phosph_minus_PDE_slash_phosph_minus_PDE_cplx [geometry] => AC_slash_cAMP_minus_PDE_star_ [geometry] + PKA_slash_PKA_minus_active [geometry]
   rate = k3 * PKA_slash_PKA_minus_active_slash_phosph_minus_PDE_slash_phosph_minus_PDE_cplx
   with k3 = 8.1e-16 litre second^-1
166. PKA_slash_PKA_minus_active_slash_PKA_minus_phosph_minus_I1_1: PP1_slash_I1 [geometry] + PKA_slash_PKA_minus_active [geometry] <=> PKA_slash_PKA_minus_active_slash_PKA_minus_phosph_minus_I1_slash_PKA_minus_phosph_minus_I1_cplx [geometry]
   rate = k1 * PP1_slash_I1 * PKA_slash_PKA_minus_active - k2 * PKA_slash_PKA_minus_active_slash_PKA_minus_phosph_minus_I1_slash_PKA_minus_phosph_minus_I1_cplx
   with k1 = 5.39995e-16 litre^2 10^-6 mole^-1 second^-1, k2 = 3.24e-15 litre second^-1
   #s from Bramson et al CRC crit rev Biochem 15:2 93-124. They have a huge list of peptide substrates and I have chosen high-ish rates. These consts give too much PKA activity, so lower Vmax 1/3. Now, k1 = 3e-5, k2 = 36, k3 = 9 (still pretty fast). Also lower Km 1/3 so k1 = 1e-5 Cohen et al FEBS Lett 76:182-86 1977 say rate =30% PKA act on phosphokinase beta.
167. PKA_slash_PKA_minus_active_slash_PKA_minus_phosph_minus_I1_2: PKA_slash_PKA_minus_active_slash_PKA_minus_phosph_minus_I1_slash_PKA_minus_phosph_minus_I1_cplx [geometry] => PP1_slash_I1_star_ [geometry] + PKA_slash_PKA_minus_active [geometry]
   rate = k3 * PKA_slash_PKA_minus_active_slash_PKA_minus_phosph_minus_I1_slash_PKA_minus_phosph_minus_I1_cplx
   with k3 = 8.1e-16 litre second^-1
168. PKA_slash_PKA_minus_active_slash_PKA_minus_phosph_minus_I1_PSD_1: PP1_PSD_slash_I1 [geometry_sbo_1_sbc_] + PKA_slash_PKA_minus_active [geometry] <=> PKA_slash_PKA_minus_active_slash_PKA_minus_phosph_minus_I1_PSD_slash_PKA_minus_phosph_minus_I1_PSD_cplx [geometry]
   rate = k1 * PP1_PSD_slash_I1 * PKA_slash_PKA_minus_active - k2 * PKA_slash_PKA_minus_active_slash_PKA_minus_phosph_minus_I1_PSD_slash_PKA_minus_phosph_minus_I1_PSD_cplx
   with k1 = 5.99994e-17 litre^2 10^-6 mole^-1 second^-1, k2 = 3.24e-15 litre second^-1
169. PKA_slash_PKA_minus_active_slash_PKA_minus_phosph_minus_I1_PSD_2: PKA_slash_PKA_minus_active_slash_PKA_minus_phosph_minus_I1_PSD_slash_PKA_minus_phosph_minus_I1_PSD_cplx [geometry] => PP1_PSD_slash_I1_star_ [geometry_sbo_1_sbc_] + PKA_slash_PKA_minus_active [geometry]
   rate = k3 * PKA_slash_PKA_minus_active_slash_PKA_minus_phosph_minus_I1_PSD_slash_PKA_minus_phosph_minus_I1_PSD_cplx
   with k3 = 8.1e-16 litre second^-1
170. PKA_slash_PKA_minus_active_slash_PKA_sbo_17_sbc__1: AMPAR_slash_A_B [geometry] + PKA_slash_PKA_minus_active [geometry] <=> PKA_slash_PKA_minus_active_slash_PKA_sbo_17_sbc__slash_PKA_sbo_17_sbc__cplx [geometry]
   rate = k1 * AMPAR_slash_A_B * PKA_slash_PKA_minus_active - k2 * PKA_slash_PKA_minus_active_slash_PKA_sbo_17_sbc__slash_PKA_sbo_17_sbc__cplx
   with k1 = 3.5999e-16 litre^2 10^-6 mole^-1 second^-1, k2 = 2.16e-15 litre second^-1
171. PKA_slash_PKA_minus_active_slash_PKA_sbo_17_sbc__2: PKA_slash_PKA_minus_active_slash_PKA_sbo_17_sbc__slash_PKA_sbo_17_sbc__cplx [geometry] => AMPAR_slash_A845_star__B [geometry] + PKA_slash_PKA_minus_active [geometry]
   rate = k3 * PKA_slash_PKA_minus_active_slash_PKA_sbo_17_sbc__slash_PKA_sbo_17_sbc__cplx
   with k3 = 5.4e-16 litre second^-1
172. PKA_slash_PKA_minus_active_slash_PKA_sbo_16_sbc__1: AMPAR_slash_A831_star__B [geometry] + PKA_slash_PKA_minus_active [geometry] <=> PKA_slash_PKA_minus_active_slash_PKA_sbo_16_sbc__slash_PKA_sbo_16_sbc__cplx [geometry]
   rate = k1 * AMPAR_slash_A831_star__B * PKA_slash_PKA_minus_active - k2 * PKA_slash_PKA_minus_active_slash_PKA_sbo_16_sbc__slash_PKA_sbo_16_sbc__cplx
   with k1 = 3.5999e-16 litre^2 10^-6 mole^-1 second^-1, k2 = 2.16e-15 litre second^-1
173. PKA_slash_PKA_minus_active_slash_PKA_sbo_16_sbc__2: PKA_slash_PKA_minus_active_slash_PKA_sbo_16_sbc__slash_PKA_sbo_16_sbc__cplx [geometry] => AMPAR_slash_A831_star_845_star__B [geometry] + PKA_slash_PKA_minus_active [geometry]
   rate = k3 * PKA_slash_PKA_minus_active_slash_PKA_sbo_16_sbc__slash_PKA_sbo_16_sbc__cplx
   with k3 = 5.4e-16 litre second^-1
174. PKA_slash_PKA_minus_active_slash_PKA_sbo_18_sbc__1: AMPAR_slash_A_B831_star_ [geometry] + PKA_slash_PKA_minus_active [geometry] <=> PKA_slash_PKA_minus_active_slash_PKA_sbo_18_sbc__slash_PKA_sbo_18_sbc__cplx [geometry]
   rate = k1 * AMPAR_slash_A_B831_star_ * PKA_slash_PKA_minus_active - k2 * PKA_slash_PKA_minus_active_slash_PKA_sbo_18_sbc__slash_PKA_sbo_18_sbc__cplx
   with k1 = 3.5999e-16 litre^2 10^-6 mole^-1 second^-1, k2 = 2.16e-15 litre second^-1
175. PKA_slash_PKA_minus_active_slash_PKA_sbo_18_sbc__2: PKA_slash_PKA_minus_active_slash_PKA_sbo_18_sbc__slash_PKA_sbo_18_sbc__cplx [geometry] => AMPAR_slash_A845_star__B831_star_ [geometry] + PKA_slash_PKA_minus_active [geometry]
   rate = k3 * PKA_slash_PKA_minus_active_slash_PKA_sbo_18_sbc__slash_PKA_sbo_18_sbc__cplx
   with k3 = 5.4e-16 litre second^-1
176. PKA_slash_PKA_minus_active_slash_PKA_sbo_19_sbc__1: AMPAR_slash_A831_star__B831_star_ [geometry] + PKA_slash_PKA_minus_active [geometry] <=> PKA_slash_PKA_minus_active_slash_PKA_sbo_19_sbc__slash_PKA_sbo_19_sbc__cplx [geometry]
   rate = k1 * AMPAR_slash_A831_star__B831_star_ * PKA_slash_PKA_minus_active - k2 * PKA_slash_PKA_minus_active_slash_PKA_sbo_19_sbc__slash_PKA_sbo_19_sbc__cplx
   with k1 = 3.5999e-16 litre^2 10^-6 mole^-1 second^-1, k2 = 2.16e-15 litre second^-1
177. PKA_slash_PKA_minus_active_slash_PKA_sbo_19_sbc__2: PKA_slash_PKA_minus_active_slash_PKA_sbo_19_sbc__slash_PKA_sbo_19_sbc__cplx [geometry] => AMPAR_slash_A831_star_845_star__B831_star_ [geometry] + PKA_slash_PKA_minus_active [geometry]
   rate = k3 * PKA_slash_PKA_minus_active_slash_PKA_sbo_19_sbc__slash_PKA_sbo_19_sbc__cplx
   with k3 = 5.4e-16 litre second^-1
178. PKA_slash_PKA_minus_active_slash_PKA_sbo_20_sbc__1: AMPAR_slash_A_B [geometry] + PKA_slash_PKA_minus_active [geometry] <=> PKA_slash_PKA_minus_active_slash_PKA_sbo_20_sbc__slash_PKA_sbo_20_sbc__cplx [geometry]
   rate = k1 * AMPAR_slash_A_B * PKA_slash_PKA_minus_active - k2 * PKA_slash_PKA_minus_active_slash_PKA_sbo_20_sbc__slash_PKA_sbo_20_sbc__cplx
   with k1 = 3.5999e-16 litre^2 10^-6 mole^-1 second^-1, k2 = 2.16e-15 litre second^-1
179. PKA_slash_PKA_minus_active_slash_PKA_sbo_20_sbc__2: PKA_slash_PKA_minus_active_slash_PKA_sbo_20_sbc__slash_PKA_sbo_20_sbc__cplx [geometry] => AMPAR_slash_A_B845_star_ [geometry] + PKA_slash_PKA_minus_active [geometry]
   rate = k3 * PKA_slash_PKA_minus_active_slash_PKA_sbo_20_sbc__slash_PKA_sbo_20_sbc__cplx
   with k3 = 5.4e-16 litre second^-1
180. PKA_slash_PKA_minus_active_slash_PKA_sbo_21_sbc__1: AMPAR_slash_A831_star__B [geometry] + PKA_slash_PKA_minus_active [geometry] <=> PKA_slash_PKA_minus_active_slash_PKA_sbo_21_sbc__slash_PKA_sbo_21_sbc__cplx [geometry]
   rate = k1 * AMPAR_slash_A831_star__B * PKA_slash_PKA_minus_active - k2 * PKA_slash_PKA_minus_active_slash_PKA_sbo_21_sbc__slash_PKA_sbo_21_sbc__cplx
   with k1 = 3.5999e-16 litre^2 10^-6 mole^-1 second^-1, k2 = 2.16e-15 litre second^-1
181. PKA_slash_PKA_minus_active_slash_PKA_sbo_21_sbc__2: PKA_slash_PKA_minus_active_slash_PKA_sbo_21_sbc__slash_PKA_sbo_21_sbc__cplx [geometry] => AMPAR_slash_A831_star__B845_star_ [geometry] + PKA_slash_PKA_minus_active [geometry]
   rate = k3 * PKA_slash_PKA_minus_active_slash_PKA_sbo_21_sbc__slash_PKA_sbo_21_sbc__cplx
   with k3 = 5.4e-16 litre second^-1
182. PKA_slash_PKA_minus_active_slash_PKA_sbo_22_sbc__1: AMPAR_slash_A_B831_star_ [geometry] + PKA_slash_PKA_minus_active [geometry] <=> PKA_slash_PKA_minus_active_slash_PKA_sbo_22_sbc__slash_PKA_sbo_22_sbc__cplx [geometry]
   rate = k1 * AMPAR_slash_A_B831_star_ * PKA_slash_PKA_minus_active - k2 * PKA_slash_PKA_minus_active_slash_PKA_sbo_22_sbc__slash_PKA_sbo_22_sbc__cplx
   with k1 = 3.5999e-16 litre^2 10^-6 mole^-1 second^-1, k2 = 2.16e-15 litre second^-1
183. PKA_slash_PKA_minus_active_slash_PKA_sbo_22_sbc__2: PKA_slash_PKA_minus_active_slash_PKA_sbo_22_sbc__slash_PKA_sbo_22_sbc__cplx [geometry] => AMPAR_slash_A_B831_star_845_star_ [geometry] + PKA_slash_PKA_minus_active [geometry]
   rate = k3 * PKA_slash_PKA_minus_active_slash_PKA_sbo_22_sbc__slash_PKA_sbo_22_sbc__cplx
   with k3 = 5.4e-16 litre second^-1
184. PKA_slash_PKA_minus_active_slash_PKA_sbo_23_sbc__1: AMPAR_slash_A831_star__B831_star_ [geometry] + PKA_slash_PKA_minus_active [geometry] <=> PKA_slash_PKA_minus_active_slash_PKA_sbo_23_sbc__slash_PKA_sbo_23_sbc__cplx [geometry]
   rate = k1 * AMPAR_slash_A831_star__B831_star_ * PKA_slash_PKA_minus_active - k2 * PKA_slash_PKA_minus_active_slash_PKA_sbo_23_sbc__slash_PKA_sbo_23_sbc__cplx
   with k1 = 3.5999e-16 litre^2 10^-6 mole^-1 second^-1, k2 = 2.16e-15 litre second^-1
185. PKA_slash_PKA_minus_active_slash_PKA_sbo_23_sbc__2: PKA_slash_PKA_minus_active_slash_PKA_sbo_23_sbc__slash_PKA_sbo_23_sbc__cplx [geometry] => AMPAR_slash_A831_star__B831_star_845_star_ [geometry] + PKA_slash_PKA_minus_active [geometry]
   rate = k3 * PKA_slash_PKA_minus_active_slash_PKA_sbo_23_sbc__slash_PKA_sbo_23_sbc__cplx
   with k3 = 5.4e-16 litre second^-1
186. PKA_slash_PKA_minus_active_slash_PKA_sbo_24_sbc__1: AMPAR_slash_A_B845_star_ [geometry] + PKA_slash_PKA_minus_active [geometry] <=> PKA_slash_PKA_minus_active_slash_PKA_sbo_24_sbc__slash_PKA_sbo_24_sbc__cplx [geometry]
   rate = k1 * AMPAR_slash_A_B845_star_ * PKA_slash_PKA_minus_active - k2 * PKA_slash_PKA_minus_active_slash_PKA_sbo_24_sbc__slash_PKA_sbo_24_sbc__cplx
   with k1 = 3.5999e-16 litre^2 10^-6 mole^-1 second^-1, k2 = 2.16e-15 litre second^-1
187. PKA_slash_PKA_minus_active_slash_PKA_sbo_24_sbc__2: PKA_slash_PKA_minus_active_slash_PKA_sbo_24_sbc__slash_PKA_sbo_24_sbc__cplx [geometry] => AMPAR_slash_A845_star__B845_star_ [geometry] + PKA_slash_PKA_minus_active [geometry]
   rate = k3 * PKA_slash_PKA_minus_active_slash_PKA_sbo_24_sbc__slash_PKA_sbo_24_sbc__cplx
   with k3 = 5.4e-16 litre second^-1
188. PKA_slash_PKA_minus_active_slash_PKA_sbo_25_sbc__1: AMPAR_slash_A831_star__B845_star_ [geometry] + PKA_slash_PKA_minus_active [geometry] <=> PKA_slash_PKA_minus_active_slash_PKA_sbo_25_sbc__slash_PKA_sbo_25_sbc__cplx [geometry]
   rate = k1 * AMPAR_slash_A831_star__B845_star_ * PKA_slash_PKA_minus_active - k2 * PKA_slash_PKA_minus_active_slash_PKA_sbo_25_sbc__slash_PKA_sbo_25_sbc__cplx
   with k1 = 3.5999e-16 litre^2 10^-6 mole^-1 second^-1, k2 = 2.16e-15 litre second^-1
189. PKA_slash_PKA_minus_active_slash_PKA_sbo_25_sbc__2: PKA_slash_PKA_minus_active_slash_PKA_sbo_25_sbc__slash_PKA_sbo_25_sbc__cplx [geometry] => AMPAR_slash_A831_star_845_star__B845_star_ [geometry] + PKA_slash_PKA_minus_active [geometry]
   rate = k3 * PKA_slash_PKA_minus_active_slash_PKA_sbo_25_sbc__slash_PKA_sbo_25_sbc__cplx
   with k3 = 5.4e-16 litre second^-1
190. PKA_slash_PKA_minus_active_slash_PKA_sbo_26_sbc__1: AMPAR_slash_A_B831_star_845_star_ [geometry] + PKA_slash_PKA_minus_active [geometry] <=> PKA_slash_PKA_minus_active_slash_PKA_sbo_26_sbc__slash_PKA_sbo_26_sbc__cplx [geometry]
   rate = k1 * AMPAR_slash_A_B831_star_845_star_ * PKA_slash_PKA_minus_active - k2 * PKA_slash_PKA_minus_active_slash_PKA_sbo_26_sbc__slash_PKA_sbo_26_sbc__cplx
   with k1 = 3.5999e-16 litre^2 10^-6 mole^-1 second^-1, k2 = 2.16e-15 litre second^-1
191. PKA_slash_PKA_minus_active_slash_PKA_sbo_26_sbc__2: PKA_slash_PKA_minus_active_slash_PKA_sbo_26_sbc__slash_PKA_sbo_26_sbc__cplx [geometry] => AMPAR_slash_A845_star__B831_star_845_star_ [geometry] + PKA_slash_PKA_minus_active [geometry]
   rate = k3 * PKA_slash_PKA_minus_active_slash_PKA_sbo_26_sbc__slash_PKA_sbo_26_sbc__cplx
   with k3 = 5.4e-16 litre second^-1
192. PKA_slash_PKA_minus_active_slash_PKA_sbo_27_sbc__1: AMPAR_slash_A831_star__B831_star_845_star_ [geometry] + PKA_slash_PKA_minus_active [geometry] <=> PKA_slash_PKA_minus_active_slash_PKA_sbo_27_sbc__slash_PKA_sbo_27_sbc__cplx [geometry]
   rate = k1 * AMPAR_slash_A831_star__B831_star_845_star_ * PKA_slash_PKA_minus_active - k2 * PKA_slash_PKA_minus_active_slash_PKA_sbo_27_sbc__slash_PKA_sbo_27_sbc__cplx
   with k1 = 3.5999e-16 litre^2 10^-6 mole^-1 second^-1, k2 = 2.16e-15 litre second^-1
193. PKA_slash_PKA_minus_active_slash_PKA_sbo_27_sbc__2: PKA_slash_PKA_minus_active_slash_PKA_sbo_27_sbc__slash_PKA_sbo_27_sbc__cplx [geometry] => AMPAR_slash_A835_star_845_star__B835_star_845_star_ [geometry] + PKA_slash_PKA_minus_active [geometry]
   rate = k3 * PKA_slash_PKA_minus_active_slash_PKA_sbo_27_sbc__slash_PKA_sbo_27_sbc__cplx
   with k3 = 5.4e-16 litre second^-1
194. PKA_slash_PKA_minus_active_slash_PKA_sbo_28_sbc__1: AMPAR_slash_A845_star__B [geometry] + PKA_slash_PKA_minus_active [geometry] <=> PKA_slash_PKA_minus_active_slash_PKA_sbo_28_sbc__slash_PKA_sbo_28_sbc__cplx [geometry]
   rate = k1 * AMPAR_slash_A845_star__B * PKA_slash_PKA_minus_active - k2 * PKA_slash_PKA_minus_active_slash_PKA_sbo_28_sbc__slash_PKA_sbo_28_sbc__cplx
   with k1 = 3.5999e-16 litre^2 10^-6 mole^-1 second^-1, k2 = 2.16e-15 litre second^-1
195. PKA_slash_PKA_minus_active_slash_PKA_sbo_28_sbc__2: PKA_slash_PKA_minus_active_slash_PKA_sbo_28_sbc__slash_PKA_sbo_28_sbc__cplx [geometry] => AMPAR_slash_A845_star__B845_star_ [geometry] + PKA_slash_PKA_minus_active [geometry]
   rate = k3 * PKA_slash_PKA_minus_active_slash_PKA_sbo_28_sbc__slash_PKA_sbo_28_sbc__cplx
   with k3 = 5.4e-16 litre second^-1
196. PKA_slash_PKA_minus_active_slash_PKA_sbo_29_sbc__1: AMPAR_slash_A831_star_845_star__B [geometry] + PKA_slash_PKA_minus_active [geometry] <=> PKA_slash_PKA_minus_active_slash_PKA_sbo_29_sbc__slash_PKA_sbo_29_sbc__cplx [geometry]
   rate = k1 * AMPAR_slash_A831_star_845_star__B * PKA_slash_PKA_minus_active - k2 * PKA_slash_PKA_minus_active_slash_PKA_sbo_29_sbc__slash_PKA_sbo_29_sbc__cplx
   with k1 = 3.5999e-16 litre^2 10^-6 mole^-1 second^-1, k2 = 2.16e-15 litre second^-1
197. PKA_slash_PKA_minus_active_slash_PKA_sbo_29_sbc__2: PKA_slash_PKA_minus_active_slash_PKA_sbo_29_sbc__slash_PKA_sbo_29_sbc__cplx [geometry] => AMPAR_slash_A831_star_845_star__B845_star_ [geometry] + PKA_slash_PKA_minus_active [geometry]
   rate = k3 * PKA_slash_PKA_minus_active_slash_PKA_sbo_29_sbc__slash_PKA_sbo_29_sbc__cplx
   with k3 = 5.4e-16 litre second^-1
198. PKA_slash_PKA_minus_active_slash_PKA_sbo_30_sbc__1: AMPAR_slash_A845_star__B831_star_ [geometry] + PKA_slash_PKA_minus_active [geometry] <=> PKA_slash_PKA_minus_active_slash_PKA_sbo_30_sbc__slash_PKA_sbo_30_sbc__cplx [geometry]
   rate = k1 * AMPAR_slash_A845_star__B831_star_ * PKA_slash_PKA_minus_active - k2 * PKA_slash_PKA_minus_active_slash_PKA_sbo_30_sbc__slash_PKA_sbo_30_sbc__cplx
   with k1 = 3.5999e-16 litre^2 10^-6 mole^-1 second^-1, k2 = 2.16e-15 litre second^-1
199. PKA_slash_PKA_minus_active_slash_PKA_sbo_30_sbc__2: PKA_slash_PKA_minus_active_slash_PKA_sbo_30_sbc__slash_PKA_sbo_30_sbc__cplx [geometry] => AMPAR_slash_A845_star__B831_star_845_star_ [geometry] + PKA_slash_PKA_minus_active [geometry]
   rate = k3 * PKA_slash_PKA_minus_active_slash_PKA_sbo_30_sbc__slash_PKA_sbo_30_sbc__cplx
   with k3 = 5.4e-16 litre second^-1
200. PKA_slash_PKA_minus_active_slash_PKA_sbo_31_sbc__1: AMPAR_slash_A831_star_845_star__B831_star_ [geometry] + PKA_slash_PKA_minus_active [geometry] <=> PKA_slash_PKA_minus_active_slash_PKA_sbo_31_sbc__slash_PKA_sbo_31_sbc__cplx [geometry]
   rate = k1 * AMPAR_slash_A831_star_845_star__B831_star_ * PKA_slash_PKA_minus_active - k2 * PKA_slash_PKA_minus_active_slash_PKA_sbo_31_sbc__slash_PKA_sbo_31_sbc__cplx
   with k1 = 3.5999e-16 litre^2 10^-6 mole^-1 second^-1, k2 = 2.16e-15 litre second^-1
201. PKA_slash_PKA_minus_active_slash_PKA_sbo_31_sbc__2: PKA_slash_PKA_minus_active_slash_PKA_sbo_31_sbc__slash_PKA_sbo_31_sbc__cplx [geometry] => AMPAR_slash_A835_star_845_star__B835_star_845_star_ [geometry] + PKA_slash_PKA_minus_active [geometry]
   rate = k3 * PKA_slash_PKA_minus_active_slash_PKA_sbo_31_sbc__slash_PKA_sbo_31_sbc__cplx
   with k3 = 5.4e-16 litre second^-1
202. PKA_slash_PKA_minus_active_slash_PKA_1: AMPAR_memb_slash_A_B845_star_ [geometry_sbo_1_sbc_] + PKA_slash_PKA_minus_active [geometry] <=> PKA_slash_PKA_minus_active_slash_PKA_slash_PKA_cplx [geometry]
   rate = k1 * AMPAR_memb_slash_A_B845_star_ * PKA_slash_PKA_minus_active - k2 * PKA_slash_PKA_minus_active_slash_PKA_slash_PKA_cplx
   with k1 = 3.99989e-17 litre^2 10^-6 mole^-1 second^-1, k2 = 2.16e-15 litre second^-1
203. PKA_slash_PKA_minus_active_slash_PKA_2: PKA_slash_PKA_minus_active_slash_PKA_slash_PKA_cplx [geometry] => AMPAR_memb_slash_A845_star__B845_star_ [geometry_sbo_1_sbc_] + PKA_slash_PKA_minus_active [geometry]
   rate = k3 * PKA_slash_PKA_minus_active_slash_PKA_slash_PKA_cplx
   with k3 = 5.4e-16 litre second^-1
204. PKA_slash_PKA_minus_active_slash_PKA_sbo_1_sbc__1: AMPAR_memb_slash_A845_star__B [geometry_sbo_1_sbc_] + PKA_slash_PKA_minus_active [geometry] <=> PKA_slash_PKA_minus_active_slash_PKA_sbo_1_sbc__slash_PKA_sbo_1_sbc__cplx [geometry]
   rate = k1 * AMPAR_memb_slash_A845_star__B * PKA_slash_PKA_minus_active - k2 * PKA_slash_PKA_minus_active_slash_PKA_sbo_1_sbc__slash_PKA_sbo_1_sbc__cplx
   with k1 = 3.99989e-17 litre^2 10^-6 mole^-1 second^-1, k2 = 2.16e-15 litre second^-1
205. PKA_slash_PKA_minus_active_slash_PKA_sbo_1_sbc__2: PKA_slash_PKA_minus_active_slash_PKA_sbo_1_sbc__slash_PKA_sbo_1_sbc__cplx [geometry] => AMPAR_memb_slash_A845_star__B845_star_ [geometry_sbo_1_sbc_] + PKA_slash_PKA_minus_active [geometry]
   rate = k3 * PKA_slash_PKA_minus_active_slash_PKA_sbo_1_sbc__slash_PKA_sbo_1_sbc__cplx
   with k3 = 5.4e-16 litre second^-1